superpathway of L-isoleucine biosynthesis I

Organisms with evidence: Pseudoalteromonas translucida TAC125, Rattus norvegicus, Sus scrofa, Panicum miliaceum, Methanocaldococcus jannaschii, Saccharomyces cerevisiae, Homo sapiens, Saccharolobus solfataricus, Escherichia coli str. K-12 substr. MG1655, Corynebacterium glutamicum ATCC 13032, Bacillus subtilis, Arabidopsis thaliana, Halomonas elongata DSM 2581, Vibrio cholerae, Nitratidesulfovibrio vulgaris, Pseudomonas deceptionensis, Salmonella enterica subsp. enterica serovar Typhimurium str. LT2, Methanococcus aeolicus, Cupriavidus necator H16, Methanothermobacter thermautotrophicus, Pseudomonas aeruginosa
Source: MetaCyc
The source copy stores no step order; order and directions below are inferred from shared metabolites.

Identifier: PWY-3001
Pathway class: L-isoleucine Biosynthesis
Sub-pathways: L-isoleucine biosynthesis I (from threonine); L-threonine biosynthesis; L-homoserine biosynthesis; L-aspartate biosynthesis
Linked pathways: oxaloacetate -> TCA cycle I (prokaryotic)
Expected taxonomic range: Fungi; Viridiplantae; Bacteria
Key reactions: threonine deaminase

Reactions in order:
1. oxaloacetate + L-glutamate <=> L-aspartate + 2-oxoglutarate (EC 2.6.1.1; ASPAMINOTRANS-RXN)
   enzyme: aspartate aminotransferase [Pseudoalteromonas haloplanktis], encoded by aspC (Q3IED5)
   enzyme: aspartate transaminase [Rattus norvegicus], encoded by Got1 (P13221)
   enzyme: aspartate aminotransferase [Sus scrofa], encoded by GOT1 (P00503); cofactors: pyridoxal 5'-phosphate; inhibited by glutarate, maleate, succinate, adipate; located in cytosol
   enzyme: aspartate transaminase [Panicum miliaceum], encoded by AAT3 (Q43305); located in mitochondrion
   enzyme: aspartate aminotransferase [Methanocaldococcus jannaschii], encoded by serC (MJ0959)
   enzyme: aspartate aminotransferase [Saccharomyces cerevisiae], encoded by AAT2 (YLR027C); cofactors: pyridoxal 5'-phosphate
   enzyme: aspartate aminotransferase [Homo sapiens], encoded by GOT1 (P17174); located in cytosol
   enzyme: aspartate aminotransferase [Sulfolobus solfataricus], encoded by aspB-2 (SSO0897); cofactors: pyridoxal 5'-phosphate; inhibited by sodium tetrahydridoborate
   enzyme: aspartate transaminase [Escherichia coli], encoded by aspC (b0928); cofactors: pyridoxal 5'-phosphate; inhibited by (S)-4-amino-4,5-dihydro-2-thiophenecarboxylate, maleate (competitive), 2-methylaspartate (allosteric); located in cytosol
   enzyme: aspartate aminotransferase, gene not recorded
2. L-aspartate + ATP => L-aspartyl-4-phosphate + ADP (EC 2.7.2.4; ASPARTATEKIN-RXN)
   enzyme: aspartokinase [Corynebacterium glutamicum], encoded by lysCβ (Cgl0251)
   enzyme: aspartate kinase I [Bacillus subtilis], encoded by dapG (BSU16760); inhibited by meso-diaminopimelate; located in cytosol
   enzyme: aspartate kinase [Escherichia coli], encoded by thrA (b0002); activated by L-homoserine; inhibited by L-threonine (competitive), L-lysine
   enzyme: aspartate kinase [Methanocaldococcus jannaschii], encoded by MJ0571; cofactors: Mg2+; inhibited by L-threonine (competitive)
   enzyme: aspartate kinase [Escherichia coli], encoded by lysC (b4024); inhibited by L-lysine (allosteric), S-(2-aminoethyl)-L-cysteine, L-leucine; located in cytosol
   enzyme: aspartate kinase [Escherichia coli], encoded by metL (b3940); located in cytosol
   enzyme: aspartate kinase [Arabidopsis thaliana], encoded by AK3 (At3g02020)
   enzyme: aspartate kinase II [Bacillus subtilis], encoded by lysCβ (BSU28470); activated by ammonium, K+; inhibited by L-lysine (noncompetitive)
   enzyme: aspartokinase [Halomonas elongata DSM 2581], encoded by lysC (E1V8H0)
   enzyme: aspartate kinase III [Bacillus subtilis], encoded by yclM (BSU03790); activated by L-threonine (allosteric); inhibited by L-lysine (noncompetitive)
3. L-aspartyl-4-phosphate + NADPH + H+ <=> L-aspartate 4-semialdehyde + phosphate + NADP+ (EC 1.2.1.11; ASPARTATE-SEMIALDEHYDE-DEHYDROGENASE-RXN)
   enzyme: aspartate-semialdehyde dehydrogenase [Methanocaldococcus jannaschii], encoded by asd (MJ0205)
   enzyme: aspartate semialdehyde dehydrogenase [Arabidopsis thaliana], encoded by AT1G14810 (Q8VYI4)
   enzyme: aspartate-β-semialdehyde dehydrogenase [Vibrio cholerae], encoded by asd (VC_2036)
   enzyme: aspartate-semialdehyde dehydrogenase [Halomonas elongata DSM 2581], encoded by asd (E1VB58); inhibited by formaldehyde
   enzyme: aspartate-semialdehyde dehydrogenase [Escherichia coli], encoded by asd (b3433); inhibited by glutathione, boric acid, 5,5'-dithio-bis-2-nitrobenzoate, ammonium, Na+, L-2-amino-4-oxo-5-chloropentanoate (competitive), K+, iodoacetate (noncompetitive), p-hydroxymercuribenzoate (noncompetitive), tris, N-ethylmaleimide (noncompetitive), L-cystine; located in cytosol
   enzyme: aspartate semialdehyde dehydrogenase [Bacillus subtilis], encoded by asd (BSU16750)
4. L-aspartate 4-semialdehyde + NAD(P)H + H+ => L-homoserine + NAD(P)+ (EC 1.1.1.3; HOMOSERDEHYDROG-RXN)
   enzyme: homoserine dehydrogenase [Escherichia coli], encoded by thrA (b0002); activated by L-threonine (allosteric), ATP, K+; inhibited by L-2-amino-4-oxo-5-chloropentanoate
   enzyme: homoserine dehydrogenase [Escherichia coli], encoded by metL (b3940); located in cytosol
5. L-homoserine + ATP => H+ + O-phospho-L-homoserine + ADP (EC 2.7.1.39; HOMOSERKIN-RXN)
   enzyme: homoserine kinase [Arabidopsis thaliana], encoded by hsk (At2g17265); cofactors: K+, Mg2+; located in chloroplast
   enzyme: homoserine kinase [Escherichia coli], encoded by thrB (b0003); cofactors: K+, Mg2+; inhibited by L-cysteine (competitive), L-lysine (noncompetitive), L-homoserine, 2-aminobutanoate (competitive), 2-chloro-L-alanine (competitive), L-homocysteine (competitive), L-threonine (competitive); located in cytosol
   enzyme: homoserine kinase [Methanocaldococcus jannaschii], encoded by thrB (MJ1104); cofactors: Mg2+; inhibited by L-threonine (competitive)
   enzyme: homoserine kinase [Desulfovibrio vulgaris], encoded by thrB (B8DPL9)
6. O-phospho-L-homoserine + H2O => phosphate + L-threonine (EC 4.2.3.1; THRESYN-RXN)
   enzyme: threonine synthase [Escherichia coli], encoded by thrC (b0004); cofactors: pyridoxal 5'-phosphate; inhibited by 4-phosphooxy-L-threonine; located in cytosol
   enzyme: threonine synthase [Methanocaldococcus jannaschii], encoded by thrC (MJ1465); cofactors: pyridoxal 5'-phosphate
7. L-threonine => (2Z)-2-aminobut-2-enoate + H2O (RXN-15122)
   enzyme: threonine dehydratase [Escherichia coli], encoded by tdcB (b3117); cofactors: pyridoxal 5'-phosphate; activated by AMP (allosteric); inhibited by 2-oxobutanoate (competitive), a 2-oxo acid, glyoxylate, D-serine (competitive), pyruvate, D-threonine (competitive); located in cytosol
   enzyme: threonine deaminase [Escherichia coli], encoded by ilvA (b3772); cofactors: pyridoxal 5'-phosphate; activated by L-valine; inhibited by L-isoleucine, L-leucine, L-cysteine, isoleucine tetrazole, D-cysteine; located in cytosol
   enzyme: threonine deaminase [Homo sapiens], encoded by SDS (P20132), SDSL (Q96GA7)
8. (2Z)-2-aminobut-2-enoate => 2-iminobutanoate (RXN-15121; spontaneous)
   enzyme: Cystathionine gamma-lyase [Homo sapiens], encoded by CTH (P32929)
   enzyme: L-serine dehydratase/L-threonine deaminase [Homo sapiens], encoded by SDS (P20132)
   enzyme: Serine dehydratase-like [Homo sapiens], encoded by SDSL (Q96GA7)
   enzyme: L-threonine dehydratase catabolic TdcB [Escherichia coli], encoded by tdcB (b3117); located in cytosol
   enzyme: L-threonine dehydratase biosynthetic IlvA [Escherichia coli], encoded by ilvA (b3772); located in cytosol
   enzyme: L-methionine gamma-lyase [Pseudomonas deceptionensis], encoded by megL (SAMN04489800_2602)
   enzyme: Cystathionine gamma-synthase [Escherichia coli], encoded by metB (b3939); located in cytosol
   enzyme: Cystathionine gamma-lyase [Rattus norvegicus], encoded by Cth (P18757)
   enzyme: Cystathionine gamma-lyase [Saccharomyces cerevisiae], encoded by CYS3 (YAL012W)
9. 2-iminobutanoate + H2O => 2-oxobutanoate + ammonium (EC 3.5.99.10; RXN-15123; spontaneous)
   enzyme: 2-iminobutanoate deaminase [Salmonella enterica], encoded by ridA (STM4458)
10. H+ + pyruvate + 2-oxobutanoate => (S)-2-aceto-2-hydroxybutanoate + CO2 (EC 2.2.1.6; ACETOOHBUTSYN-RXN)
   enzyme: pyruvate:2-oxobutanoate acetaldehydetransferase (decarboxylating) [Methanococcus aeolicus], encoded by ilvB (O08353) + ilvN (O08354)
   enzyme: acetohydroxybutanoate synthase [Escherichia coli], encoded by ilvB (b3671) + ilvN (b3670); cofactors: thiamine diphosphate, FAD, Mg2+; inhibited by L-valine; located in cytosol
   enzyme: (S)-2-aceto-2-hydroxybutanoate synthase [Ralstonia eutropha], encoded by ilvH (Q0KCU3) + ilvB (Q0KCU4)
   enzyme: acetohydroxybutanoate synthase [Escherichia coli], encoded by ilvM (b3769); cofactors: FAD, thiamine diphosphate; inhibited by L-valine, L-leucine; located in cytosol
   enzyme: acetohydroxybutanoate synthase [Escherichia coli], encoded by ilvI (b0077) + ilvH (b0078); cofactors: thiamine diphosphate, Mg2+, FAD; inhibited by L-valine, L-leucine; located in cytosol
   enzyme: 2-aceto-2-hydroxy-butyrate synthase [Escherichia coli], encoded by ilvG (b4488)
11. H+ + (S)-2-aceto-2-hydroxybutanoate + NADPH => (R)-2,3-dihydroxy-3-methylpentanoate + NADP+ (EC 1.1.1.86; ACETOOHBUTREDUCTOISOM-RXN)
   enzyme: (R)-2,3-dihydroxy-3-methylpentanoate:NADP+ oxidoreductase (isomerizing) [Escherichia coli], encoded by ilvC (b3774); located in cytosol
   enzyme: (R)-2,3-dihydroxy-3-methylpentanoate isomeroreductase [Ralstonia eutropha], encoded by ilvC (H16_A1037)
12. (R)-2,3-dihydroxy-3-methylpentanoate => (S)-3-methyl-2-oxopentanoate + H2O (EC 4.2.1.9; DIHYDROXYMETVALDEHYDRAT-RXN)
   enzyme: 2,3-dihydroxy-3-methylvalerate hydro-lyase [Escherichia coli], encoded by ilvD (b3771); cofactors: a [4Fe-4S] iron-sulfur cluster; inhibited by sodium fluoride, p-chloromercuribenzoate; located in cytosol
   enzyme: dihydroxy-acid dehydratase [Methanothermobacter thermautotrophicus], encoded by ilvDD (MTH_1449)
   enzyme: 2,3-dihydroxy-3-methylvalerate hydro-lyase, gene not recorded (protein dihydroxy acid dehydratase subunit); cofactors: an iron-sulfur cluster, Fe2+, Co2+, Ni2+; inhibited by hydrogen cyanide, oxygen, Cu2+
   enzyme: (R)-2,3-dihydroxy-3-methylpentanoate dehydratase [Ralstonia eutropha], encoded by ilvD (Q0K7F8)
   enzyme: 2,3-Dihydroxy-3-methylvalerate dehydratase [Methanococcus aeolicus], encoded by ilvD
13. L-glutamate + (S)-3-methyl-2-oxopentanoate <=> L-isoleucine + 2-oxoglutarate (EC 2.6.1.42; BRANCHED-CHAINAMINOTRANSFERILEU-RXN)
   enzyme: L-isoleucine:2-oxoglutarate aminotransferase [Saccharomyces cerevisiae], encoded by BAT1 (YHR208W)
   enzyme: branched-chain-amino-acid aminotransferase [Methanothermobacter thermautotrophicus], encoded by ilvE (MTH_1430); cofactors: pyridoxal 5'-phosphate
   enzyme: isoleucine transaminase [Escherichia coli], encoded by ilvE (b3770); cofactors: pyridoxal 5'-phosphate; located in cytosol
   enzyme: L-isoleucine:2-oxoglutarate aminotransferase [Pseudomonas aeruginosa], encoded by ilvE (PA5013); cofactors: pyridoxal 5'-phosphate
   enzyme: L-isoleucine:2-oxoglutarate aminotransferase [Methanococcus aeolicus], encoded by ilvE (A6UWA0)

Genes (41): aspC, Got1, GOT1, AAT3, serC, AAT2, aspB-2, lysCβ, dapG, thrA, MJ0571, lysC, metL, AK3, yclM, asd, AT1G14810, hsk, thrB, thrC, tdcB, ilvA, SDS, SDSL, CTH, megL, metB, Cth, CYS3, ridA, ilvB, ilvN, ilvH, ilvM, ilvI, ilvG, ilvC, ilvD, ilvDD, BAT1, ilvE
